# veldoreotide
Type: peptide

Targets:
1. SST2 receptor [SSTR2] (agonist; human; PMID 11145612)
2. SST4 receptor [SSTR4] (agonist; pIC50 8.1; human; PMID 11145612)
3. SST5 receptor [SSTR5] (agonist; human; PMID 11145612)